conserved hypothetical protein (PA3493); also called rnfG

Organism: Pseudomonas aeruginosa PAO1
Location: Unknown
General function: electron transport chain
Specific function: electron carrier activity, FMN binding